Protein-L-glutamine (cpd27939) in ModelSEED biochemistry

formula C5H9N2O2R2, charge 1; SMILES *[NH2+][C@@H](CCC(N)=O)C(*)=O

Synonyms: -Gln-; Gln; Glu(NH2); L-glutamine residue; L-glutaminyl; L-glutaminyl-peptide; Release-factor-L-glutamine; Ribosomal-protein-L3-L-glutamine

MetaCyc Protein-L-glutamine, Release-factor-L-glutamine, Ribosomal-protein-L3-L-glutamine; ChEBI 30011

Consumed in:
- Alkylamines + Protein-L-glutamine <=> NH3 + Protein-N5-alkylglutamines (rxn17490, EC 2.3.2.13)
- H2O + Protein-L-glutamine <=> NH3 + Protein-Glutamates (rxn19291, EC 3.5.1.44)
- H2O + Protein-L-glutamine <=> NH3 + alpha-N-Peptidyl-LGlutamate (rxn20513, EC 3.5.1.43)
- S-Adenosyl-L-methionine + Protein-L-glutamine <=> S-Adenosyl-homocysteine + H+ + Protein-N5-methyl-L-glutamine (rxn25984, EC 2.1.1.297, 2.1.1.298)
- H2O + Protein-L-glutamine <=> NH3 + Protein-alpha-L-Glutamates (rxn44121, EC 3.5.1.44)
- Serotonin + Protein-L-glutamine <=> NH3 + Protein-N6-5-glutamyl-serotonin (rxn46566, EC 2.3.2.13)
- Protein-L-glutamine + Protein-L-lysine <=> NH3 + Protein-N6-5-glutamyl-lysine-crosslinks (rxn48345)
- H2O + Protein-L-glutamine + an epoxylated acylceramide <=> NH3 + a [protein]-ultra-long-chain omega-hydroxyceramide-L-glutamine + (9R,10S,11E,13R)-9(10)-epoxy-13-hydroxyoctadec-11-enoate (rxn57570)